Calpain 1
Homo sapiens, CORUM

Synonyms: mu-Calpain
Functions: proteolysis
Cell line: erythrocytes
Purification: coimmunoprecipitation
Reference: PMID 8886026

Subunits (2):
- CAPNS1 (calpain small subunit 1): Calpain small subunit 1
- CAPN1 (calpain 1): Calpain-1 catalytic subunit
